Reaction: methylamine (MNXM255) + H2O2 (MNXM732620) + 4-oxo-4-(pyridin-3-yl)butanoate (MNXM97045) = O2 (MNXM735438) + pseudooxynicotine (MNXM97093) + 2 H2O (WATER)
Not balanced or not checked.
Compounds:
- methylamine (MNXM255; chebi:59338), CH6N, charge 1, SMILES [H]C([H])([H])[N+]([H])([H])[H]
- H2O2 (MNXM732620; chebi:16240), H2O2, charge 0, SMILES [H]OO[H]
- 4-oxo-4-(pyridin-3-yl)butanoate (MNXM97045; chebi:66942), C9H8NO3, charge -1, SMILES O=C([O-])CCC(=O)C1=CN=CC=C1
- O2 (MNXM735438; chebi:15379), O2, charge 0, SMILES O=O
- pseudooxynicotine (MNXM97093; chebi:66878), C10H15N2O, charge 1, SMILES C[NH2+]CCCC(=O)C1=CN=CC=C1
- H2O (WATER; mnx:WATER), H2O, charge 0, SMILES [H]O[H]

The same reaction in each source database:
- ModelSEED: 2 H2O + O2 + 1-butanone, 4-(methylamino)-1-(3-pyridinyl)- = H2O2 + 3 H+ + Methanamine + 3-Succinoylpyridine

Names: pseudooxynicotine; RXN-13086.c
EC numbers: 1.3.99.-
Source identifiers: ModelSEED rxn23372
MetaNetX MNXR176588
